Relations of Homo sapiens TMEM79 in Comparative Toxicogenomics Database, through Pathway Commons
Pathway Commons computed the links between genes from records about chemicals. Many just mean that two genes share a chemical or a treatment in the cited papers.

TMEM79 has its expression controlled by TGFB1 [PMID 30165855].
TMEM79 is affected by 17beta-estradiol [PMID 30165855]; 17beta-hydroxy-5alpha-androstan-3-one [PMID 29581250]; 2-methylcholine [PMID 21179406]; Arsenic [PMID 32525701]; CGP 52608 [PMID 28238834]; N(alpha)-methyl-L-tryptophan [PMID 31054353]; acrylamide [PMID 32763439]; aflatoxin B1 [PMID 30157460]; aristolochic acid A [PMID 33212167]; benzo[a]pyrene [PMID 27901495]; bis(2-chloroethyl) sulfide [PMID 25102026]; cadmium atom [PMID 24376830]; calcitriol [PMID 16002434, 21592394, 26485663]; cisplatin [PMID 27594783]; cyclosporin A [PMID 20106945]; ethanol [PMID 29432896]; ethyl methanesulfonate [PMID 23649840]; formaldehyde [PMID 23649840]; hydrogen peroxide [PMID 20044591]; menadione [PMID 20044591]; methyl methanesulfonate [PMID 23649840]; ozone [PMID 28652203]; paracetamol [PMID 26690555, 29067470]; pinostrobin [PMID 37777166]; silicon dioxide [PMID 25895662].
TMEM79 is affected by testosterone [PMID 21592394]; thapsigargin [PMID 29453283]; tunicamycin [PMID 29453283].
TMEM79 is in a complex with RORA.